RHEA:16905: lysoplasmalogenase

Enzyme classification: EC 3.3.2.2, lysoplasmalogenase
Equation: a 1-O-(1Z-alkenyl)-sn-glycero-3-phosphoethanolamine + H2O = a 2,3-saturated aldehyde + sn-glycero-3-phosphoethanolamine
Participants:
- a 1-O-(1Z-alkenyl)-sn-glycero-3-phosphoethanolamine [1-(Z)-alk-1-enyl-sn-glycero-3-phosphoethanolamine zwitterion]: CHEBI:77288; formula C7H15NO6PR, charge 0; SMILES */C=C\OC[C@@H](O)COP(=O)([O-])OCC[NH3+]
- H2O [water]: CHEBI:15377; formula H2O, charge 0; SMILES O
- a 2,3-saturated aldehyde [α-CH2-containing aldehyde]: CHEBI:73359; formula C2H3OR, charge 0; SMILES *CC=O
- sn-glycero-3-phosphoethanolamine [2-ammonioethyl (2R)-2,3-dihydroxypropyl phosphate zwitterion]: CHEBI:143890; formula C5H14NO6P, charge 0; SMILES [NH3+]CCOP(=O)([O-])OC[C@H](O)CO
Reaction SMILES (left to right): */C=C\OC[C@@H](O)COP(=O)([O-])OCC[NH3+].[H]O[H]>>*CC([H])=O.[NH3+]CCOP(=O)([O-])OC[C@H](O)CO
Status: approved, chemically balanced.
Cross-references: MetaCyc 3.3.2.5-RXN; KEGG R03415

Enzymes curated in Swiss-Prot (12 proteins, 9 organisms):
- Homo sapiens (Human): TMEM86A, Lysoplasmalogenase TMEM86A (Q8N2M4; experimental; PMID:36592658); TMEM86B, Lysoplasmalogenase TMEM86B (Q8N661; experimental; PMID:21515882)
- Legionella pneumophila subsp. pneumophila (strain Philadelphia 1 / ATCC 33152 / DSM 7513): lpg1991, Lysoplasmalogenase (Q5ZU17; experimental; PMID:25445671)
- Mus musculus (Mouse): Tmem86b, Lysoplasmalogenase TMEM86B (Q497J1; by similarity); Tmem86a, Lysoplasmalogenase TMEM86A (Q9D8N3; experimental; PMID:35835749, PMID:36592658)
- Mycobacterium tuberculosis (strain ATCC 25618 / H37Rv): Rv1401, Lysoplasmalogenase (P9WG51; experimental; PMID:35314194)
- Rattus norvegicus (Rat): Tmem86b, Lysoplasmalogenase TMEM86B (B0BNF0; experimental; PMID:21515882)
- Bos taurus (Bovine): TMEM86A, Lysoplasmalogenase TMEM86A (Q3MHQ7; by similarity); TMEM86B, Lysoplasmalogenase TMEM86B (Q3T0W0; by similarity)
- Mycobacterium bovis (strain ATCC BAA-935 / AF2122/97): BQ2027_MB1436, Lysoplasmalogenase (P64838; by similarity)
- Mycobacterium tuberculosis (strain CDC 1551 / Oshkosh): MT1445, Lysoplasmalogenase (P9WG50; by similarity)
- Sus scrofa (Pig): TMEM86B, Lysoplasmalogenase TMEM86B (F1RMN2; by similarity)

Literature: PMID:21515882, PMID:7239443
